Phenylpropanoate <=> 3-(3-Hydroxyphenyl)propanoic acid
KEGG reaction R06780

Equation
Phenylpropanoate <=> 3-(3-Hydroxyphenyl)propanoic acid

Compounds
Phenylpropanoate (C05629, C9H10O2)
3-(3-Hydroxyphenyl)propanoic acid (C11457, C9H10O3)

Substrate-product pairs
Phenylpropanoate / 3-(3-Hydroxyphenyl)propanoic acid (RC00490)

Pathways
Phenylalanine metabolism (map00360)
Metabolic pathways (map01100)
Microbial metabolism in diverse environments (map01120)
Degradation of aromatic compounds (map01220)

Comment
unclear reaction
